A lipid-related gene of Macaca mulatta (LIPID MAPS Proteome Database).

Domains: CUB domain; Low-density lipoprotein (LDL) receptor class A, conserved site; Low-density lipoprotein (LDL) receptor class A repeat

Together, these records describe Lrp10, low-density lipoprotein receptor-related protein 10 (Macaca mulatta).